Kinase: ERBB2 (erb-b2 receptor tyrosine kinase 2)
Organism: Homo sapiens
Source: PhosphoSitePlus kinase-substrate dataset
Notation: residue and position, then seven residues on each side, with modifiable residues in lower case

Substrates (7):
- BBC3 (BCL2 binding component 3): Y172 PsPWRVLyNLIMGLL in PUMA (in vivo and in vitro); Y58 PTLLPAAyLCAPTAP in PUMA (in vivo and in vitro); Y152 ADDLNAQyERRRQEE in PUMA (in vivo and in vitro)
- CDK1 (cyclin dependent kinase 1): Y15 EkIGEGtyGVVykGR in Pkinase (in vivo and in vitro)
- CTNNB1 (catenin beta 1): Y654 RNEGVAtyAAAVLFR (in vitro)
- DOCK7 (dedicator of cytokinesis 7): Y1257 METVPQLyDFTETHN (in vivo and in vitro)
- ERBB2 (erb-b2 receptor tyrosine kinase 2): Y1222 PAFDNLyyWDQDPPE (in vivo and in vitro); Y1023 DLVDAEEyLVPQQGF (in vitro); Y877 LDIDEtEyHADGGkV in PK_Tyr_Ser-Thr (in vivo); Y1112 DPsPLQRySEDPTVP (in vitro); Y1221 sPAFDNLyyWDQDPP (in vitro); Y1248 PtAENPEyLGLDVPV (in vivo and in vitro); Y1139 tCsPQPEyVNQPDVR (in vitro); Y1196 GAVENPEyLtPQGGA (in vivo)
- LDHA (lactate dehydrogenase A): Y10 tLkDQLIyNLLkEEQ (in vivo and in vitro)
- PLXNB1 (plexin B1): Y1708 DSVGEPLyMLFRGIK in Plexin_cytopl (in vivo); Y1732 SVtGKAKyTLNDNRL in Plexin_cytopl (in vivo)
